Difference of two variants of CDK20
The Role of Cell Cycle Regulators in Cell Survival—Dual Functions of Cyclin-Dependent Kinase 20 and p21Cip1/Waf1. Lo Lai, et al. Int J Mol Sci. 2020 Nov;21(22):8504. PMC7698114, F2

Difference of two variants of CDK20. Generic CDK20 and cardiac CDK20 are the two isoforms of CDK20 with differences in tissue distributions, substrates, downstream targets, and biological functions. While generic CDK20 widely expresses in most tissues and acts as a cell cycle regulator to promote cell growth, cardiac CDK20 expresses predominantly in the heart, liver, and kidney, and promotes the cell survival pathway.

Candidate Homo sapiens genes, from OCR of the figure and alias matching: CDK20, CCNH, KCNIP2, SNAPIN, CDK2
